2'-hydroxyisoflavone reductase
Rhea reaction RHEA:22560

Enzyme classification: EC 1.3.1.45, 2'-hydroxyisoflavone reductase
Equation: (3R)-vestitone + NADP(+) = 2'-hydroxyformononetin + NADPH + 2 H(+)
Left side:
- (3R)-vestitone [vestitone]: CHEBI:16786; formula C16H14O5, charge 0; SMILES COc1ccc([C@@H]2COc3cc(O)ccc3C2=O)c(O)c1
- NADP(+) [NADP(3−)]: CHEBI:58349; formula C21H25N7O17P3, charge -3; SMILES NC(=O)c1ccc[n+]([C@@H]2O[C@H](COP(=O)([O-])OP(=O)([O-])OC[C@H]3O[C@@H](n4cnc5c(N)ncnc54)[C@H](OP(=O)([O-])[O-])[C@@H]3O)[C@@H](O)[C@H]2O)c1
Right side:
- 2'-hydroxyformononetin [2'-hydroxyformononetin(1−)]: CHEBI:77687; formula C16H11O5, charge -1; SMILES COc1ccc(-c2coc3cc([O-])ccc3c2=O)c(O)c1
- NADPH [NADPH(4−)]: CHEBI:57783; formula C21H26N7O17P3, charge -4; SMILES NC(=O)C1=CN([C@@H]2O[C@H](COP(=O)([O-])OP(=O)([O-])OC[C@H]3O[C@@H](n4cnc5c(N)ncnc54)[C@H](OP(=O)([O-])[O-])[C@@H]3O)[C@@H](O)[C@H]2O)C=CC1
- 2 x H(+) [hydron]: CHEBI:15378; formula H, charge 1; SMILES [H+]
Reaction SMILES (left to right): COC1=CC=C([C@@H]2COC3=CC(O)=CC=C3C2=O)C(O)=C1.NC(=O)C1=CC=C[N+]([C@@H]2O[C@H](COP(=O)([O-])OP(=O)([O-])OC[C@H]3O[C@@H](N4C=NC5=C4N=CN=C5N)[C@H](OP(=O)([O-])[O-])[C@@H]3O)[C@@H](O)[C@H]2O)=C1>>COC1=CC(O)=C(C2=COC3=C(/C=C\C([O-])=C/3)C2=O)C=C1.NC(=O)C1=CN([C@@H]2O[C@H](COP(=O)([O-])OP(=O)([O-])OC[C@H]3O[C@@H](N4C=NC5=C4N=CN=C5N)[C@H](OP(=O)([O-])[O-])[C@@H]3O)[C@@H](O)[C@H]2O)C=CC1.[H+].[H+]
Status: approved, chemically balanced.
Gene Ontology function: GO:0047526 2'-hydroxyisoflavone reductase activity
Cross-references: MetaCyc RXN-3562; KEGG R06562

Enzymes curated in Swiss-Prot (4 proteins, 4 organisms):
- Glycine max (Soybean) (Glycine hispida): IFR, Isoflavone reductase (I1LHU6; physiological direction right-to-left; experimental; PMID:28394400)
- Medicago sativa (Alfalfa): IFR, Isoflavone reductase (P52575; experimental; PMID:16600295)
- Cicer arietinum (Chickpea) (Garbanzo): IFR, Isoflavone reductase (Q00016)
- Pisum sativum (Garden pea) (Lathyrus oleraceus): IFR, Isoflavone reductase (P52576)

Literature: PMID:16600295
